Candidate Homo sapiens genes, from OCR of the figure and alias matching: MYB, PAM, LRIT1, SHCBP1, LYST, SLCO6A1, GSTK1, GSTA1, GSTA2, GSTA3, GSTA4, GSTA5, GSTM1, GSTM2, GSTM3, GSTM4, GSTM5, GSTO1, GSTO2, GSTP1, GSTT1, GSTT2, GSTZ1, GSTT2B, SLC38A3, PTPRF

Caption: The flavonoid biosynthesis and its regulation in cereal and Solanaceae crops. Scheme of the pathway leading to the production of flavonoids and phenolic acids in monocots (a) and dicots (b). Phenylalanine is first deaminated by PAL to produce cinnamic acid, then converted by C4H into p-coumaric acid, which can enter the synthesis of hydroxycinnamic acids (i.e., chlorogenic acid and other phenolics) or it can be conjugated with coenzyme A to produce 4-coumaroyl-CoA by 4CL. CHS catalyses the condensation of p-coumaroyl-CoA with three molecules of malonyl-CoA to naringenin chalcone, then converted to the flavanone naringenin by CHI. Indeed, naringenin may be converted to flavones by FNSI/FNSII (e.g., maysin in maize), to the red phlobaphenes, derived from condensation of the 3-deoxy flavonoids apiferol and luteoforol (a) and to dihydroflavonols, such as dihydrokaempferol (DHK), which can then be used by F3′H to produce dihydroquercetin (DHQ) or by F3′5′H to form dihydromyricetin (DHM) (b). Dihydroflavonols are then converted to flavonols (e.g., kaempferol, quercetin, and myricetin) by FLS. Downstream, DFR reduces the dihydroflavonols to their respective colourless leucoanthocyanidins, which are then converted into the coloured anthocyanidins (e.g., cyanidin, pelargonidin, and delphinidin). The main enzymes catalyzing the reactions in the pathway are reported in violet. Regulatory proteins belonging to diverse classes of transcription factors are marked with coloured dots. Branches leading to different classes of flavonoids and anthocyanins are indicated with diverse colours; in B, thicker purple and red arrows highlight the branch leading to the most abundant derived anthocyanins. The name of the enzymes is detailed in the abbreviation list.
Paper: Does Plant Breeding for Antioxidant-Rich Foods Have an Impact on Human Health?. Laura Bassolino, et al. Antioxidants (Basel). 2022 Apr;11(4):794. PMC9024522, F1a
Pathway figure: Does Plant Breeding for Antioxidant-Rich Foods Have an Impact on Human Health?
